Organism: Oryza sativa

Steps in order:

(1) geranylgeranyl diphosphate+NADPH->dihydrogeranylgeranyl-PP+NADP+
Geranylgeranyl diphosphate is converted to dihydrogeranylgeranyl-PP by enzymatic activity of geranylgeranyl reductase.
Inputs: geranylgeranyl diphosphate + NADPH
Outputs: dihydrogeranylgeranyl-PP + NADP+
Takes place in: plastid stroma
Catalysed by: geranylgeranyl reductase (LOC_OS02G51080.1) (CHLP), oxidoreductase activity, acting on the CH-CH group of donors, NAD or NADP as acceptor (EC 1.3.1)
Where:
  geranylgeranyl diphosphate = 2-trans,6-trans,10-trans-geranylgeranyl diphosphate
Next: step 2

(2) dihydrogeranylgeranyl-PP+NADPH->tetrahydrogeranylgeranyl-PP+NADP+
Dihydrogeranylgeranyl-PP is converted to tetrahydrogeranylgeranyl-PP by enzymatic activity of geranylgeranyl reductase.
Inputs: NADPH + dihydrogeranylgeranyl-PP
Outputs: tetrahydrogeranylgeranyl-PP + NADP+
Takes place in: plastid stroma
Catalysed by: geranylgeranyl reductase (LOC_OS02G51080.1) (CHLP), oxidoreductase activity, acting on the CH-CH group of donors, NAD or NADP as acceptor (EC 1.3.1)
Next: step 3

(3) tetrahydrogeranylgeranyl-PP+NADPH->phytyl-PP+NADP+
Tetrahydrogeranylgeranyl-PP is converted to phytyl-PP by geranylgeranyl reductase.
Inputs: tetrahydrogeranylgeranyl-PP + NADPH
Outputs: phytyl-PP + NADP+
Takes place in: plastid stroma
Catalysed by: geranylgeranyl reductase (LOC_OS02G51080.1) (CHLP), oxidoreductase activity, acting on the CH-CH group of donors, NAD or NADP as acceptor (EC 1.3.1)
Where:
  phytyl-PP = (E)-3,7,11,15-tetramethylhexadec-2-en-1-yl diphosphate

Members (1): CHLP

Pathway: Phytyl-PP biosynthesis
Plant Reactome R-OSA-1119602; GO: phytyl diphosphate biosynthetic process (GO:0033521)

Parent pathway: Secondary metabolism

phytyl-PP biosynthesis
Developed by Gramene.org